Relations of Homo sapiens IGKV1-17 in Comparative Toxicogenomics Database, through Pathway Commons
This database curates links between chemicals and genes. Its gene-to-gene pairs are inferred by rule, often only because both genes are linked to the same chemical, so the cited papers may not show a direct effect.

IGKV1-17 has its state changed by CA1 [PMID 23720494, 23896426]; EGF [PMID 1374684, 1381348, 1502195, 2466336, 2833705, 7517665 and 128 more]; HSPA1B [PMID 16513158, 23896426]; IFNA1 [PMID 16005709, 23896426]; IFNA13 [PMID 16005709, 23896426]; IFNG [PMID 19306086, 23896426]; IL1A [PMID 1502195, 9278552, 23896426]; IL1B [PMID 1502195, 23896426]; IL6 [PMID 16513158, 20471814, 21333594, 23896426]; LEP [PMID 10965932, 23896426]; MCOLN1 [PMID 20864526, 23896426]; MIR182 [PMID 22045813, 23896426]; MIR183 [PMID 22045813, 23896426]; MIR96 [PMID 22045813, 23896426]; NBDY [PMID 23720494, 23896426]; NGB [PMID 19154338, 23896426]; PPCDC [PMID 23720494, 23896426]; PSEN1 [PMID 21239495, 23896426]; SLC11A2 [PMID 19306086, 23896426]; SLC30A1 [PMID 18615482, 23896426]; SLC30A2 [PMID 17065149, 17126599, 17349999, 19494234, 19496757, 23896426]; SLC30A3 [PMID 17349999, 23896426]; SLC30A5 [PMID 17234632, 23896426]; SLC30A8 [PMID 16984975, 23896426]; SLC39A1 [PMID 11301334, 12888280, 14525987, 15322118, 17126599, 23896426 and 1 more].
IGKV1-17 has its state changed by SLC39A4 [PMID 12801924, 14709598, 15322118, 17126599, 17202136, 23896426]; SLC39A6 [PMID 12839489, 17126599, 18272141, 23896426]; SLC39A8 [PMID 18390834, 23896426]; SLC8A1 [PMID 10329968, 23896426]; TNF [PMID 7532385, 16513158, 19306086, 23896426]; TRPM7 [PMID 23896426, 30770447]; TRPV5 [PMID 23896426, 23968883]; TRPV6 [PMID 21146870, 23896426].
IGKV1-17 is affected by Zinc deficiency; nickel atom.